Ortholog: ADAMTS-like protein 5
KEGG ortholog K24432
Symbol: ADAMTSL5

[Functional classification]
  KEGG Orthology (KO) > Brite Hierarchies > Protein families: signaling and cellular processes > Domain-containing proteins not elsewhere classified
  Domain-containing proteins not elsewhere classified > Thrombospondin domain-containing proteins > ADAMTS-like proteins

[Genes in model organisms]
  Homo sapiens (human): ADAMTSL5
  Mus musculus (house mouse): Adamtsl5
  Rattus norvegicus (rat): Adamtsl5
  Danio rerio (zebrafish): adamtsl5

[References]
  Bader HL et al. A disintegrin-like and metalloprotease domain containing thrombospondin type 1 motif-like 5 (ADAMTSL5) is a novel fibrillin-1-, fibrillin-2-, and heparin-binding  member of the ADAMTS superfamily containing a netrin-like module. Matrix Biol 31:398-411 (2012) doi:10.1016/j.matbio.2012.09.003
